Ddi2: innate immunity interactions
Curated in InnateDB. Organism: Mus musculus.

Complex of 291 interactors (physical association; G3bp1 rna, Mug1 rna, Sepsecs rna, Kif24 rna, Rtn3 rna, Tmem210 rna, Bpifb5 rna, Bcas1 rna, Mamld1 rna, 4933411K16Rik rna, Mfge8 rna, Tead3 rna, Cope rna, P4htm rna, Dnttip1 rna, Rab11fip2 rna, Dnajc10 rna, Src rna, Fbxo28 rna, Fstl4 rna, Mrpl15 rna, Zc3h10 rna, Mob3b rna, Mt4 rna, Bdkrb1 rna, Hmox1 rna, 6030452D12Rik rna, Ubr3 rna, Ikbke rna, Ctnna1 rna, Dcaf7 rna, Kndc1 rna, Camk1g rna, Dcaf5 rna, Hira rna, Ranbp2 rna, Kpnb1 rna, Mink1 rna, BC025446 rna, 1700019G17Rik rna, Ddx17 rna, Taar9 rna, Pgf rna, Mapk8ip2 rna, Rps2 rna, Slc25a4 rna, Chid1 rna, Slc25a1 rna, Pycrl rna, Tmprss3 rna, Gm6460 rna, Draxin rna, Tnxb rna, Fus rna, Rangap1 rna, Stk17b rna, Gtpbp6 rna, Fgfr4 rna, Miox rna, 2310061C15Rik rna, Tnrc6c rna, Nlrc5 rna, Epn1 rna, Dlst rna, Neu1 rna, Asb13 rna, Rere rna, Luc7l2 rna, Srsf1 rna, Ccnc rna, Ebf4 rna, Chd4 rna, Mknk2 rna, Hadh rna, Scarf2 rna, 2310036O22Rik rna, Acsf2 rna, Cxcr4 rna, Ddi2 rna, Mtch2 rna, Zfp692 rna, Ifngr2 rna, March6 rna, Rundc3a rna, Snhg3 rna, Kpna2 rna, Sox15 rna, BC005537 rna, Hdac10 rna, Pcsk7 rna, Npm3 rna, Pfkl rna, Gabarap rna, Serpina10 rna, Ddx51 rna, Sdk2 rna, Csnk1g2 rna, Pi4ka rna, Rnf115 rna, Sumo3 rna, Gnpat rna, Masp2 rna, Tbrg4 rna, Vamp2 rna, Sdf2l1 rna, Alg9 rna, Cth rna, Parvg rna, Tssk5 rna, Sh3rf1 rna, Zranb2 rna, Sec24c rna, Recql5 rna, Psmd6 rna, Parl rna, Rsl24d1 rna, Rnf5 rna, Mdn1 rna, Rab4b rna, Rexo1 rna, Thumpd3 rna, Atp13a2 rna, Pou2af1 rna, Timm23 rna, Chd3 rna, Tmbim6 rna, Ifrd2 rna, Srsf5 rna, Gnas rna, Smg5 rna, Hnrnpab rna, Mal rna, Pex19 rna, Srpr rna, Rnf4 rna, Olfr1163 rna, Traf2 rna, Bap1 rna, Aspa rna, Shisa5 rna, Acaca rna, Ddx50 rna, Olfr684 rna, Rbx1 rna, Coq6 rna, Dtnb rna, Eif4g1 rna, Morc2a rna, Opn5 rna, Anapc2 rna, Lrrc33 rna, Rabggtb rna, Pdia6 rna, Tcf3 rna, Glt8d1 rna, Wdr61 rna, Inhbb rna, Adnp2 rna, Ilf3 rna, Ubp1 rna, Ranbp3 rna, R3hdm1 rna, Mcm7 rna, Xrn2 rna, Hiat1 rna, Mcm4 rna, Pa2g4 rna, P2rx4 rna, Dand5 rna, Slc29a1 rna, Elovl1 rna, Ccna2 rna, Rbm38 rna, Dtymk rna, Appbp2 rna, ORF61 rna, Mef2d rna, Mkrn1 rna, Tkt rna, Ddx49 rna, Dgkz rna, Amy1 rna, Nat10 rna, Ankzf1 rna, Cabin1 rna, Ptp4a2 rna, Lactb2 rna, Pml rna, Imp3 rna, Polr2d rna, Bst2 rna, Emd rna, 2010204K13Rik rna, D4Wsu53e rna, Lrrc71 rna, Rcl1 rna, Arhgap23 rna, Ahcy rna, Bhlhe40 rna, Cyb5r1 rna, Bag3 rna, Ivns1abp rna, Lphn1 rna, Ak2 rna, Spcs3 rna, Tug1 rna, Nedd8 rna, B4galt1 rna, Pitpnm2 rna, 2410001C21Rik rna, Actc1 rna, Rasal1 rna, Rnf123 rna, TDPOZ1 rna, 1300001I01Rik rna, Xrcc6bp1 rna, Rer1 rna, Cyb5b rna, Pcnp rna, Stmn1 rna, Nup62 rna, Gna11 rna, Ncapd2 rna, Dpp7 rna, Vipas39 rna, Arfgap1 rna, Cd72 rna, Mll2 rna, Klhdc2 rna, Mll3 rna, Rmnd1 rna, 2810008D09Rik rna, Wdr77 rna, Slc35c2 rna, Tlk2 rna, Pdcd6 rna, Irf3 rna, Rgl2 rna, Rrnad1 rna, Clk1 rna, BC005624 rna, Zcchc17 rna, Fermt3 rna, Dync1li1 rna, Ing4 rna, Ace rna, Mettl22 rna, Tef rna, Dnaja3 rna, Pafah1b3 rna, Pdcd11 rna, Atp2a1 rna, Sall1 rna, Ctsa rna, Atg4d rna, Rbm6 rna, Slc25a12 rna, Psmb7 rna, Dctn2 rna, Ino80 rna, Chtop rna, Fbxl3 rna, Bmi1 rna, Csnk1d rna, Arl1 rna, Clcn4-2 rna, Tuba3a rna, Oxct1 rna, Trim25 rna, Tbc1d23 rna, Pnp rna, Mbtd1 rna, Trim11 rna, Akt3 rna, Kif1c rna, Prpsap1 rna, Smap2 rna, Larp1 rna, Olfr456 rna, Supt4h1 rna, Spata2 rna, Uhrf1bp1l rna, Sae1 rna). rna immunoprecipitation, B cell, spleen, PMID 23553835